Biotin metabolism in Thermotoga sp. RQ7
Subsystem of Gautam2020-Metabolic network of Thermotoga sp. Strain RQ7 (BioModels BIOMD0000001092), a genome-scale metabolic model of Thermotoga sp. RQ7. It holds 8 reactions and 1 gene.
The model assigns no subsystems; reactions are grouped by the KEGG pathway of their KEGG reaction, so a group may be only a fragment of its pathway.

- 100 Glycogen (glycogen_c) => 100 Glycogen (pls_RQ7_c) in the cytosol. synthetic equation for polysachharide, no gene assigned.
- Octadecanoyl- (n-C18:0) => H + Cis-octadec-9-enoyl- (n-C18 1) in the cytosol. Deprotonation of Octe_9, lipid synthesis, no gene assigned.
- H2O + Malonyl + Malonyl-CoA methyl ester => CO2 + CoA + 3-Ketoglutaryl- methyl ester in the cytosol. 3-Oxo-glutaryl-methyl ester synthase, encoded by TRQ7_RS00635.
- Enoylglutaryl- methyl ester + H + NADPH => Glutaryl- methyl ester + NADP in the cytosol. Enoylglutaryl-methyl ester reductase, no gene assigned.
- Enoylpimeloyl- methyl ester + H + NADPH => NADP + Pimeloyl- methyl ester in the cytosol. Enoylpimeloyl- methyl ester reductase, no gene assigned.
- L-Alanine + Pimelate + H => 8-Amino-7-oxononanoate + CO2 + H2O in the cytosol. 8-amino-7-oxononanoate synthase (EC 2.3.1.47), no gene assigned.
- 8-Amino-7-oxononanoate + S-Adenosyl-L-methionine <=> S-Adenosyl-4-methylthio-2-oxobutanoate + 7,8-Diaminononanoate in the cytosol. Adenosylmethionine-8-amino-7-oxononanoate transaminase (EC 2.6.1.62), no gene assigned.
- ATP + CO2 + 7,8-Diaminononanoate => ADP + Dethiobiotin + 3 H + Phosphate in the cytosol. Dethiobiotin synthase (EC 6.3.3.3), no gene assigned.